Caption: The schematic representation of signalling cascades and activation of NF-κB and AP-1. The activation of NF-κB and AP-1 begin, in general, with stimulation of specific receptors at the cell surface and recruitment of adaptor proteins, which targets the external signal for specific transduction pathways controlled by various kinases. The NF-κB pathway converges upon a high-molecular mass multiprotein complex named IκB kinase (IKK) signalsome, which, in turn, promotes the phosphorylation of IκB. This targets IκB for ubiquitination and subsequent degradation by 26S proteasome. As a consequence, NF-κB is released and rapidly translocated to the nucleus where it binds to specific promoter regions of various genes. The IKK signalsome is activated by the NF-κB inducing kinase (NIK), which lies immediately upstream of IKKs in the NF-κB activation cascades. NIK mutants block TNF-α-and IL-1-induced NF-κB activation. Although the upstream signalling pathways that regulate NIK has not been clarified yet, there is some evidence to support the involvement of MAPK/ERK kinase kinase-1 (MEKK1), a kinase upstream of ERK as well as p38 MAPK. Many studies have revealed a close association between the MAPK activity and phosphorylation and degradation of IκB protein, which facilitates nuclear translocation and subsequent DNA binding of NF-κB in various cell systems. Recent reports showed that the NF-κB activation is also regulated by the Akt signaling pathway (,). Phosphatidylinositol 3-kinase (PI3-K) activates Akt/protein kinase B via phosphorylation by 3-phosphoinositide-dependent protein kinase-1 (PDK1). Genistein specifically inhibits Akt activity and Akt-mediated NF-κB activation. Epiegallocatechin gallate (EGCG) can block the activities of PI3-K and Akt. There is crosstalk between the Akt and NF-κB signaling pathways- Akt phosphorylation leads to activation of NF-κB by stimulating IκB kinase (IKK) activity. IKK is also a target of chemopreventive phytochemicals, including curcumin, resveratrol and EGCG (see text for details). AP-1 heterodimers are constitutively localized within the nucleus, and transactivation of AP-1 is achieved through phosphorylation of its activation domain by MAPK. The MAPK family proteins have been shown to play a key role in regulating AP-1 activation in various types of cells in culture. AP-1 represents a heterogenous set of dimeric proteins consisting of members of Jun, Fos, and ATF families. AP-1 mRNA expression is dependent on MAPKs: ERK1/2 phosphorylates Elk-1, JNK phosphorylates ATF-2 and c-Jun in c-fos and c-jun induction, respectively, while p38 phosphorylates both Elk-1 and ATF-2. c-Fos and c-Jun form heterodimers and bind to AP-1 response element in the promoter of target genes. The target molecule/event blocked/inactivated by chemopreventive phytochemicals is marked with a symbol (⦸).
Paper: Transcription Factors in the Cellular Signaling Network as Prime Targets of Chemopreventive Phytochemicals. Young-Joon Surh. Cancer Res Treat. 2004 Oct;36(5):275-286. PMC2843865, Fig. 2
Pathway figure: Schematic representation of signalling cascades and activation of NFKB and AP-1
